small nucleolar RNA SNORD97
KEGG ortholog K27118
Symbol: SNORD97, U97

[Genes in model organisms]
Homo sapiens (human): SNORD97
Mus musculus (house mouse): Gm23262
Rattus norvegicus (rat): Snord97
